Olfactory receptors-F2
Signalling relations curated in SPIKE. Organism: Homo sapiens.
Mass Import

- Family with members: OR2T6, OR2C1, OR2W3, OR2D3, OR2D2, OR2A5, OR2AG1, OR2L13, OR2Z1, OR2Y1, OR2T34, OR2T4, OR2T10, OR2M5, OR2T12, OR2M3, OR2A7, OR2W5, OR2H1, OR2B3, OR2J3, OR2F1, OR2A2, OR2B6, OR2T8, OR2T3, OR2F2, OR2T11, OR2A14, OR2T29, OR2AE1, OR2V2, OR2AK2, OR2A4, OR2K2, OR2B11, OR2T2, OR2L8, OR2M4, OR2L2, OR2AG2, OR2A1, OR2A12, OR2J2, OR2A42, OR2T5, OR2H2, OR2B2, OR2G2, OR2A25, OR2S2, OR2C3, OR2G6, OR2T33, OR2T27, OR2T35, OR2M7, OR2M2, OR2T1, OR2L3, OR2G3, OR2W1, OR2AT4